L-histidine biosynthesis in Lachancea kluyveri (strain ATCC 58438 / CBS 3082 / BCRC 21498 / NBRC 1685 / JCM 7257 / NCYC 543 / NRRL Y-12651) (Yeast) (Saccharomyces kluyveri)

Class: Amino-acid biosynthesis

Sub-pathway: L-histidine from 5-phospho-alpha-D-ribose 1-diphosphate
Step 6 of 9: Imidazoleglycerol-phosphate dehydratase, gene HIS3, UniProt Q02986, EC 4.2.1.19
  D-erythro-1-(imidazol-4-yl)glycerol 3-phosphate = 3-(imidazol-4-yl)-2-oxopropyl phosphate + H2O [RHEA:11040]
